# SERK4-MIK2 immune receptor complex
Organism: Arabidopsis thaliana
Complex Portal accession: CPX-26787

Recognizes the conserved signature motif of the Brassicales-specific serine-rich endogenous peptides (SCOOPs) and signals through the activation of receptor-like cytosolic kinases BIK1 (O48814) and PBL1 (Q8H186) to elicit various immune responses including growth inhibition, reactive oxygen species production and calcium influx.

Gene Ontology: regulation of reactive oxygen species metabolic process (GO:2000377); serine/threonine protein kinase complex (GO:1902554); peptide receptor activity (GO:0001653)

Components:
1. MIK2 (MDIS1-interacting receptor like kinase 2, UniProt Q8VZG8)
2. SERK4 (Somatic embryogenesis receptor kinase 4, UniProt Q9SKG5)

EC: 2.7.11.1
Rhea reactions: RHEA:17989, RHEA:46608
Evidence: biological system reconstruction evidence based on inference from background scientific knowledge used in manual assertion (ECO:0005547)
References: PMID 34535661